2-Dehydro-D-glucose
KEGG compound C02779

Properties
  Formula: C6H10O6
  Exact mass: 178.0477
  Mol weight: 178.14

Reactions
  D-Glucose + Oxygen <=> 2-Dehydro-D-glucose + Hydrogen peroxide (R00302, EC 1.1.3.10)
  2-Dehydro-D-glucose + Oxygen <=> 2-Dehydro-D-glucono-1,5-lactone + Hydrogen peroxide (R04048, EC 1.1.3.-)

Cross-references
  PubChem: 5730
  ChEBI: 16609
  PDB-CCD: KBG[PDBj]
  J-GLOBAL: J2.000.271I
